Organism: Homo sapiens
Source: miRTarBase
Content: experimentally tested microRNA to target interactions; genes are those of the organism named

Weak evidence from HITS-CLIP, PMID 19536157 (6):
SKA2 SUCO CKS2 MLLT1 KCNS2 PECR

Weak evidence from HITS-CLIP, PMID 21572407 (1):
MRPS10

Weak evidence from HITS-CLIP, PMID 23313552 (9):
ATP2A2, AVL9, CERK, INSIG1, KCNK6, KRT80, PIK3CG, RAP2B, UBL3

Weak evidence from HITS-CLIP, PMID 23824327 (27):
- CLOCK (clock circadian regulator)
- IGF2BP1 (insulin like growth factor 2 mRNA binding protein 1)
- NCK1 (NCK adaptor protein 1)
- NHSL1 (NHS like 1)
- IFT56 (intraflagellar transport 56)
- PITPNB (phosphatidylinositol transfer protein beta)
- PTAR1 (protein prenyltransferase alpha subunit repeat containing 1)
- TNPO2 (transportin 2)
- PCK1 (phosphoenolpyruvate carboxykinase 1)
- LIPG (lipase G, endothelial type)
- GRK4 (G protein-coupled receptor kinase 4)
- LNPK (lunapark, ER junction formation factor)
- APP (amyloid beta precursor protein)
- IFT38 (intraflagellar transport 38)
- SPATS2L (spermatogenesis associated serine rich 2 like)
- AFAP1 (actin filament associated protein 1)
- CRLS1 (cardiolipin synthase 1)
- ZNF280B (zinc finger protein 280B)
- ZNF652 (zinc finger protein 652)
- SHMT1 (serine hydroxymethyltransferase 1)
- SPPL2A (signal peptide peptidase like 2A)
- LRRC15 (leucine rich repeat containing 15)
- ZNF566 (zinc finger protein 566)
- ATP6V1G3 (ATPase H+ transporting V1 subunit G3)
- CFAP97D1 (CFAP97 domain containing 1)
- NT5DC3 (5'-nucleotidase domain containing 3)
- RSF1 (remodeling and spacing factor 1)

Weak evidence from HITS-CLIP, PMID 24906430 (1):
- ZRANB1 (zinc finger RANBP2-type containing 1)

Weak evidence from HITS-CLIP, PMID 27418678 (2):
MAPKAPK5, H2BC8

Weak evidence from PAR-CLIP, HITS-CLIP, PMID 21572407 (1):
- SPRY1 (sprouty RTK signaling antagonist 1)

Weak evidence from PAR-CLIP, PMID 20371350 (12):
- ENTPD4 (ectonucleoside triphosphate diphosphohydrolase 4)
- IGFBP5 (insulin like growth factor binding protein 5)
- DDX21 (DExD-box helicase 21)
- KHSRP (KH-type splicing regulatory protein)
- RPS16 (ribosomal protein S16)
- ZBTB46 (zinc finger and BTB domain containing 46)
- RAPH1 (Ras association (RalGDS/AF-6) and pleckstrin homology domains 1)
- ABT1 (activator of basal transcription 1)
- SOX4 (SRY-box transcription factor 4)
- SCML2 (Scm polycomb group protein like 2)
- RPLP0 (ribosomal protein lateral stalk subunit P0)
- DEPDC1B (DEP domain containing 1B)

Weak evidence from PAR-CLIP, PMID 21572407 (30):
CALM1, CCNT2, CDCA4, CYB5B, DNTTIP2, DYNC1LI2, ESYT1, FHIP2A, FJX1, GJD3, GPC4, HHLA1, HS3ST1, JMY, KLRC3, MED10, PARP15, PHF12, PNRC2, PURB, RAB33B, RNPS1, SLC16A9, SLX4, SPC25,
STARD3NL, TTLL11, VEZF1, XKR4, ZFP36L1

Weak evidence from PAR-CLIP, PMID 22012620 (18):
WNK1, LDHD, PALS1, DDX6, TMLHE, DGKE, LEFTY1, ADSS2, TNFRSF10D, ZNF81, SMARCAD1, FRK, NLN, TBL1XR1, BMP2K, CD226, BMAL1, FUNDC2

Weak evidence from PAR-CLIP, PMID 22100165 (23):
ABI2, ACTR2, CRPPA, EML6, ERP44, FKBP1A, GRAMD1C, HMGN2, HMGN4, ILDR1, INTS8, LRRC58, NDRG1, PTCHD1, SNX1, ST6GAL2, STK17A, TRMT5, ZC3HAV1L, ZNF451, ZNF555, ZNF558, ZNF774

Weak evidence from PAR-CLIP, PMID 22291592 (6):
ABCB7, ACVR2B, DIRAS2, PRLR, TMEM245, ZBTB20

Weak evidence from PAR-CLIP, PMID 23446348 (12):
ID4, PAFAH1B1, SBNO1, MRGBP, SLC16A1, TRIM13, ARPP19, SCIN, LMLN, ABHD13, LARP1, KLHL42

Weak evidence from PAR-CLIP, PMID 23592263 (6):
FEM1C, KANSL1, SKIL, CFL2, POFUT1, TERF2IP

Weak evidence from PAR-CLIP, PMID 24398324 (2):
- DDX3X (DEAD-box helicase 3 X-linked)
- MID1IP1 (MID1 interacting protein 1)

Weak evidence from PAR-CLIP, PMID 26701625 (6):
- DNAJB14 (DnaJ heat shock protein family (Hsp40) member B14)
- TUBB2A (tubulin beta 2A class IIa)
- HMGB1 (high mobility group box 1)
- GOT1 (glutamic-oxaloacetic transaminase 1)
- STK4 (serine/threonine kinase 4)
- DDR2 (discoidin domain receptor tyrosine kinase 2)

Weak evidence from PAR-CLIP, PMID 27292025 (4):
- KCTD21 (potassium channel tetramerization domain containing 21)
- MRPS21 (mitochondrial ribosomal protein S21)
- NEK3 (NIMA related kinase 3)
- TPRG1L (tumor protein p63 regulated 1 like)

microRNA: hsa-miR-548az-3p
